Organism: Paramecium primaurelia

Sub-pathway: pyruvate from D-glyceraldehyde 3-phosphate
Step 2 of 5: Phosphoglycerate kinase, gene PGK, UniProt O00869, EC 2.7.2.3
  (2R)-3-phosphoglycerate + ATP = (2R)-3-phospho-glyceroyl phosphate + ADP [RHEA:14801]
  Cofactors: Mg(2+)

Pathway: glycolysis (carbohydrate degradation) in Paramecium primaurelia.
